LE 135
Homo sapiens, Comparative Toxicogenomics Database, MeSH C104182

LE 135 results in increased activity of protein:
- RARG (PMID 30639747)

Effects on cell and tissue processes:
- [LE 135 results in increased activity of RARG protein] which results in increased positive regulation of DNA-templated transcription, in COS Cells (PMID 30639747)
